barasertib
Type: synthetic organic

Targets:
- aurora kinase A [AURKA] (inhibitor, inhibition; pIC50 5.9; human; PMID 17495131)
- aurora kinase B [AURKB] (inhibitor, inhibition, selective; pIC50 9.4; human; PMID 17495131)